2-isopropylmalate synthase
Rhea reaction RHEA:21524 (part 2 of 2)

- Microcystis aeruginosa: leuA, 2-isopropylmalate synthase (P94907; by sequence model)
- Microcystis aeruginosa (strain NIES-843 / IAM M-2473): leuA, 2-isopropylmalate synthase (B0JGK2; by sequence model)
- Mycobacterium bovis (strain ATCC BAA-935 / AF2122/97): leuA, 2-isopropylmalate synthase (Q7TVV6; by sequence model)
- Mycobacterium leprae (strain TN): leuA, 2-isopropylmalate synthase (Q9CB76; by sequence model)
- Mycobacterium tuberculosis (strain CDC 1551 / Oshkosh): leuA, 2-isopropylmalate synthase (P9WQB2; by sequence model)
- Mycobacterium ulcerans (strain Agy99): leuA, 2-isopropylmalate synthase (A0PVE6; by sequence model)
- Neisseria gonorrhoeae (strain ATCC 700825 / FA 1090): leuA, 2-isopropylmalate synthase (Q5F8D4; by sequence model)
- Neisseria meningitidis serogroup A / serotype 4A (strain DSM 15465 / Z2491): leuA, 2-isopropylmalate synthase (Q9JUK6; by sequence model)
- Neisseria meningitidis serogroup C / serotype 2a (strain ATCC 700532 / DSM 15464 / FAM18): leuA, 2-isopropylmalate synthase (A1KTV6; by sequence model)
- Nitratidesulfovibrio vulgaris (strain DSM 19637 / Miyazaki F) (Desulfovibrio vulgaris): leuA, 2-isopropylmalate synthase (B8DM91; by sequence model)
- Nitratiruptor sp. (strain SB155-2): leuA, 2-isopropylmalate synthase (A6Q4V5; by sequence model)
- Nitrobacter hamburgensis (strain DSM 10229 / NCIMB 13809 / X14): leuA, 2-isopropylmalate synthase (Q1QJV3; by sequence model)
- Nitrobacter winogradskyi (strain ATCC 25391 / DSM 10237 / CIP 104748 / NCIMB 11846 / Nb-255): leuA, 2-isopropylmalate synthase (Q3SQ49; by sequence model)
- Nitrosococcus oceani (strain ATCC 19707 / BCRC 17464 / JCM 30415 / NCIMB 11848 / C-107): leuA, 2-isopropylmalate synthase (Q3J877; by sequence model)
- Nitrosomonas europaea (strain ATCC 19718 / CIP 103999 / KCTC 2705 / NBRC 14298): leuA, 2-isopropylmalate synthase (Q820M0; by sequence model)
- Nitrosomonas eutropha (strain DSM 101675 / C91 / Nm57): leuA, 2-isopropylmalate synthase (Q0AGN5; by sequence model)
- Nitrosospira multiformis (strain ATCC 25196 / NCIMB 11849 / C 71): leuA, 2-isopropylmalate synthase (Q2YBW0; by sequence model)
- Nocardia farcinica (strain IFM 10152): leuA, 2-isopropylmalate synthase (Q5YVA5; by sequence model)
- Nostoc sp. (strain PCC 7120 / SAG 25.82 / UTEX 2576): leuA, 2-isopropylmalate synthase (P48575; by sequence model)
- Oceanobacillus iheyensis (strain DSM 14371 / CIP 107618 / JCM 11309 / KCTC 3954 / HTE831): leuA, 2-isopropylmalate synthase (Q8EN67; by sequence model)
- Olsenella uli (strain ATCC 49627 / DSM 7084 / CCUG 31166 / CIP 109912 / JCM 12494 / LMG 11480 / NCIMB 702895 / VPI D76D-27C) (Lactobacillus uli): leuA, 2-isopropylmalate synthase (E1QWZ1; by sequence model)
- Paenarthrobacter aurescens (strain TC1): leuA, 2-isopropylmalate synthase (A1R6V4; by sequence model)
- Parabacteroides distasonis (strain ATCC 8503 / DSM 20701 / CIP 104284 / JCM 5825 / NCTC 11152): leuA, 2-isopropylmalate synthase (A6LDN1; by sequence model)
- Paraburkholderia phymatum (strain DSM 17167 / CIP 108236 / LMG 21445 / STM815) (Burkholderia phymatum): leuA, 2-isopropylmalate synthase (B2JDN6; by sequence model)
- Paraburkholderia phytofirmans (strain DSM 17436 / LMG 22146 / PsJN) (Burkholderia phytofirmans): leuA, 2-isopropylmalate synthase (B2SXZ9; by sequence model)
- Paraburkholderia xenovorans (strain LB400): leuA, 2-isopropylmalate synthase (Q13WM0; by sequence model)
- Paracidovorax citrulli (strain AAC00-1) (Acidovorax citrulli): leuA, 2-isopropylmalate synthase (A1TRT4; by sequence model)
- Parafrankia sp. (strain EAN1pec): leuA, 2-isopropylmalate synthase (A8L551; by sequence model)
- Parasynechococcus marenigrum (strain WH8102): leuA, 2-isopropylmalate synthase (Q7U892; by sequence model)
- Parvibaculum lavamentivorans (strain DS-1 / DSM 13023 / NCIMB 13966): leuA, 2-isopropylmalate synthase (A7HP03; by sequence model)
- Pasteurella multocida (strain Pm70): leuA, 2-isopropylmalate synthase (Q9CJN5; by sequence model)
- Pectobacterium atrosepticum (strain SCRI 1043 / ATCC BAA-672) (Erwinia carotovora subsp. atroseptica): leuA, 2-isopropylmalate synthase (Q6D0G8; by sequence model)
- Pectobacterium carotovorum subsp. carotovorum (strain PC1): leuA, 2-isopropylmalate synthase (C6DEV8; by sequence model)
- Pelotomaculum thermopropionicum (strain DSM 13744 / JCM 10971 / SI): leuA, 2-isopropylmalate synthase (A5D4W0; by sequence model)
- Photobacterium profundum (strain SS9): leuA, 2-isopropylmalate synthase (Q6LV24; by sequence model)
- Photorhabdus laumondii subsp. laumondii (strain DSM 15139 / CIP 105565 / TT01) (Photorhabdus luminescens subsp. laumondii): leuA, 2-isopropylmalate synthase (Q7N129; by sequence model)
- Picosynechococcus sp. (strain ATCC 27264 / PCC 7002 / PR-6) (Agmenellum quadruplicatum): leuA, 2-isopropylmalate synthase (B1XLQ9; by sequence model)
- Polaromonas naphthalenivorans (strain CJ2): leuA, 2-isopropylmalate synthase (A1VN06; by sequence model)
- Polaromonas sp. (strain JS666 / ATCC BAA-500): leuA, 2-isopropylmalate synthase (Q12B47; by sequence model)
- Polynucleobacter asymbioticus (strain DSM 18221 / CIP 109841 / QLW-P1DMWA-1) (Polynucleobacter necessarius subsp. asymbioticus): leuA, 2-isopropylmalate synthase (A4SXR0; by sequence model)
- Polynucleobacter necessarius subsp. necessarius (strain STIR1): leuA, 2-isopropylmalate synthase (B1XUJ3; by sequence model)
- Prochlorococcus marinus (strain AS9601): leuA, 2-isopropylmalate synthase (A2BRP4; by sequence model)
- Prochlorococcus marinus (strain MIT 9211): leuA, 2-isopropylmalate synthase (A9BB43; by sequence model)
- Prochlorococcus marinus (strain MIT 9215): leuA, 2-isopropylmalate synthase (A8G5D5; by sequence model)
- Prochlorococcus marinus (strain MIT 9301): leuA, 2-isopropylmalate synthase (A3PDH0; by sequence model)
- Prochlorococcus marinus (strain MIT 9303): leuA, 2-isopropylmalate synthase (A2C859; by sequence model)
- Prochlorococcus marinus (strain MIT 9312): leuA, 2-isopropylmalate synthase (Q31AF9; by sequence model)
- Prochlorococcus marinus (strain MIT 9313): leuA, 2-isopropylmalate synthase (Q7TUV5; by sequence model)
- Prochlorococcus marinus (strain MIT 9515): leuA, 2-isopropylmalate synthase (A2BX52; by sequence model)
- Prochlorococcus marinus (strain NATL1A): leuA, 2-isopropylmalate synthase (A2C3L7; by sequence model)
- Prochlorococcus marinus (strain NATL2A): leuA, 2-isopropylmalate synthase (Q46K01; by sequence model)
- Prochlorococcus marinus (strain SARG / CCMP1375 / SS120): leuA, 2-isopropylmalate synthase (Q7VBG1; by sequence model)
- Prochlorococcus marinus subsp. pastoris (strain CCMP1986 / NIES-2087 / MED4): leuA, 2-isopropylmalate synthase (Q7V121; by sequence model)
- Proteus mirabilis (strain HI4320): leuA, 2-isopropylmalate synthase (B4F194; by sequence model)
- Pseudarthrobacter chlorophenolicus (strain ATCC 700700 / DSM 12829 / CIP 107037 / JCM 12360 / KCTC 9906 / NCIMB 13794 / A6) (Arthrobacter chlorophenolicus): leuA, 2-isopropylmalate synthase (B8H8Q9; by sequence model)
- Pseudoalteromonas atlantica (strain T6c / ATCC BAA-1087): leuA, 2-isopropylmalate synthase (Q15QR4; by sequence model)
- Pseudomonas aeruginosa (strain ATCC 15692 / DSM 22644 / CIP 104116 / JCM 14847 / LMG 12228 / 1C / PRS 101 / PAO1): leuA, 2-isopropylmalate synthase (Q9HXK5; by sequence model)
- Pseudomonas entomophila (strain DSM 28517 / CCUG 61470 / CECT 7985 / L48): leuA, 2-isopropylmalate synthase (Q1I5K2; by sequence model)
- Pseudomonas fluorescens (strain ATCC BAA-477 / NRRL B-23932 / Pf-5): leuA, 2-isopropylmalate synthase (Q4K6V7; by sequence model)
- Pseudomonas fluorescens (strain Pf0-1): leuA, 2-isopropylmalate synthase (Q3K7C3; by sequence model)
- Pseudomonas fluorescens (strain SBW25): leuA, 2-isopropylmalate synthase (C3K1K7; by sequence model)
- Pseudomonas paraeruginosa (strain DSM 24068 / PA7) (Pseudomonas aeruginosa (strain PA7)): leuA, 2-isopropylmalate synthase (A6V0X2; by sequence model)
- Pseudomonas putida (strain ATCC 47054 / DSM 6125 / CFBP 8728 / NCIMB 11950 / KT2440): leuA, 2-isopropylmalate synthase (Q88P28; by sequence model)
- Pseudomonas putida (strain ATCC 700007 / DSM 6899 / JCM 31910 / BCRC 17059 / LMG 24140 / F1): leuA, 2-isopropylmalate synthase (A5VZB6; by sequence model)
- Pseudomonas putida (strain GB-1): leuA, 2-isopropylmalate synthase (B0KRD9; by sequence model)
- Pseudomonas putida (strain W619): leuA, 2-isopropylmalate synthase (B1JDI2; by sequence model)
- Pseudomonas savastanoi pv. phaseolicola (strain 1448A / Race 6) (Pseudomonas syringae pv. phaseolicola (strain 1448A / Race 6)): leuA, 2-isopropylmalate synthase (Q48LY5; by sequence model)
- Pseudomonas syringae pv. syringae (strain B728a): leuA, 2-isopropylmalate synthase (Q4ZX14; by sequence model)
- Pseudomonas syringae pv. tomato (strain ATCC BAA-871 / DC3000): leuA, 2-isopropylmalate synthase (Q886Y1; by sequence model)
- Psychromonas ingrahamii (strain DSM 17664 / CCUG 51855 / 37): leuA, 2-isopropylmalate synthase (A1SRG8; by sequence model)
- Pyrobaculum aerophilum (strain ATCC 51768 / DSM 7523 / JCM 9630 / CIP 104966 / NBRC 100827 / IM2): leuA, Probable 2-isopropylmalate synthase (Q8ZW35; by similarity)
- Pyrococcus abyssi (strain GE5 / Orsay): leuA, 2-isopropylmalate synthase (Q9UZ08; by sequence model)
- Pyrococcus furiosus (strain ATCC 43587 / DSM 3638 / JCM 8422 / Vc1): leuA, 2-isopropylmalate synthase (Q8U2A2; by sequence model)
- Ralstonia nicotianae (strain ATCC BAA-1114 / GMI1000) (Ralstonia solanacearum): leuA, 2-isopropylmalate synthase (Q8XSZ5; by sequence model); leuA, 2-isopropylmalate synthase (Q8XXP1; by sequence model)
- Ralstonia pickettii (strain 12J): leuA, 2-isopropylmalate synthase (B2UJY9; by sequence model)
- Renibacterium salmoninarum (strain ATCC 33209 / DSM 20767 / JCM 11484 / NBRC 15589 / NCIMB 2235): leuA, 2-isopropylmalate synthase (A9WML8; by sequence model)
- Rhizobium johnstonii (strain DSM 114642 / LMG 32736 / 3841) (Rhizobium leguminosarum bv. viciae): leuA, 2-isopropylmalate synthase (Q1MDH6; by sequence model)
- Rhizobium meliloti (strain 1021) (Ensifer meliloti) (Sinorhizobium meliloti): leuA, 2-isopropylmalate synthase (Q9X7L2; by sequence model)
- Rhodopirellula baltica (strain DSM 10527 / NCIMB 13988 / SH1): leuA, 2-isopropylmalate synthase (Q7UI51; by sequence model)
- Rhodopseudomonas palustris (strain ATCC BAA-98 / CGA009): leuA, 2-isopropylmalate synthase (Q6N858; by sequence model)
- Rhodopseudomonas palustris (strain BisA53): leuA, 2-isopropylmalate synthase (Q07PI3; by sequence model)
- Rhodopseudomonas palustris (strain BisB18): leuA, 2-isopropylmalate synthase (Q212A9; by sequence model)
- Rhodopseudomonas palustris (strain BisB5): leuA, 2-isopropylmalate synthase (Q138Z2; by sequence model)
- Rhodopseudomonas palustris (strain HaA2): leuA, 2-isopropylmalate synthase (Q2IUT4; by sequence model)
- Rhodopseudomonas palustris (strain TIE-1): leuA, 2-isopropylmalate synthase (B3QCX5; by sequence model)
- Rhodospirillum rubrum (strain ATCC 11170 / ATH 1.1.1 / DSM 467 / LMG 4362 / NCIMB 8255 / S1): leuA, 2-isopropylmalate synthase (Q2RT17; by sequence model)
- Rippkaea orientalis (strain PCC 8801 / RF-1) (Cyanothece sp. (strain PCC 8801)): leuA, 2-isopropylmalate synthase (B7JYP4; by sequence model)
- Ruminiclostridium cellulolyticum (strain ATCC 35319 / DSM 5812 / JCM 6584 / H10) (Clostridium cellulolyticum): leuA, 2-isopropylmalate synthase (B8I1T7; by sequence model)
- Ruthia magnifica subsp. Calyptogena magnifica: leuA, 2-isopropylmalate synthase (A1AWA1; by sequence model)
- Saccharolobus solfataricus (strain ATCC 35092 / DSM 1617 / JCM 11322 / P2) (Sulfolobus solfataricus): leuA, 2-isopropylmalate synthase (Q97W36; physiological direction left-to-right; by similarity)
- Salinibacter ruber (strain M8): leuA, 2-isopropylmalate synthase (D5HB86; by sequence model)
- Salmonella agona (strain SL483): leuA, 2-isopropylmalate synthase (B5F7U9; by sequence model)
- Salmonella arizonae (strain ATCC BAA-731 / CDC346-86 / RSK2980): leuA, 2-isopropylmalate synthase (A9MQD8; by sequence model)
- Salmonella choleraesuis (strain SC-B67): leuA, 2-isopropylmalate synthase (Q57TE6; by sequence model)
- Salmonella dublin (strain CT_02021853): leuA, 2-isopropylmalate synthase (B5FI58; by sequence model)
- Salmonella enteritidis PT4 (strain P125109): leuA, 2-isopropylmalate synthase (B5R2K9; by sequence model)
- Salmonella gallinarum (strain 287/91 / NCTC 13346): leuA, 2-isopropylmalate synthase (B5RGE4; by sequence model)
- Salmonella heidelberg (strain SL476): leuA, 2-isopropylmalate synthase (B4TJ72; by sequence model)
- Salmonella newport (strain SL254): leuA, 2-isopropylmalate synthase (B4SU36; by sequence model)
- Salmonella paratyphi A (strain AKU_12601): leuA, 2-isopropylmalate synthase (B5BLB5; by sequence model)
- Salmonella paratyphi A (strain ATCC 9150 / SARB42): leuA, 2-isopropylmalate synthase (Q5PDG1; by sequence model)
- Salmonella paratyphi B (strain ATCC BAA-1250 / SPB7): leuA, 2-isopropylmalate synthase (A9MZK0; by sequence model)
- Salmonella paratyphi C (strain RKS4594): leuA, 2-isopropylmalate synthase (C0Q5H1; by sequence model)
- Salmonella schwarzengrund (strain CVM19633): leuA, 2-isopropylmalate synthase (B4TWW1; by sequence model)
- Salmonella typhi: leuA, 2-isopropylmalate synthase (Q8Z9I0; by sequence model)
- Schizosaccharomyces pombe (strain 972 / ATCC 24843) (Fission yeast): leu3, 2-isopropylmalate synthase (O59736; by similarity)
- Sediminispirochaeta smaragdinae (strain DSM 11293 / JCM 15392 / SEBR 4228) (Spirochaeta smaragdinae): leuA, 2-isopropylmalate synthase (E1R5X1; by sequence model)
- Serratia proteamaculans (strain 568): leuA, 2-isopropylmalate synthase (A8G9R1; by sequence model)
- Shewanella amazonensis (strain ATCC BAA-1098 / SB2B): leuA, 2-isopropylmalate synthase (A1S2E0; by sequence model)
- Shewanella baltica (strain OS155 / ATCC BAA-1091): leuA, 2-isopropylmalate synthase (A3CZK5; by sequence model)
- Shewanella baltica (strain OS185): leuA, 2-isopropylmalate synthase (A6WIB5; by sequence model)
- Shewanella baltica (strain OS195): leuA, 2-isopropylmalate synthase (A9KY13; by sequence model)
- Shewanella baltica (strain OS223): leuA, 2-isopropylmalate synthase (B8E4K4; by sequence model)
- Shewanella denitrificans (strain OS217 / ATCC BAA-1090 / DSM 15013): leuA, 2-isopropylmalate synthase (Q12SE7; by sequence model)
- Shewanella frigidimarina (strain NCIMB 400): leuA, 2-isopropylmalate synthase (Q07WG9; by sequence model)
- Shewanella halifaxensis (strain HAW-EB4): leuA, 2-isopropylmalate synthase (B0TQM0; by sequence model)
- Shewanella loihica (strain ATCC BAA-1088 / PV-4): leuA, 2-isopropylmalate synthase (A3QIP0; by sequence model)
- Shewanella oneidensis (strain ATCC 700550 / JCM 31522 / CIP 106686 / LMG 19005 / NCIMB 14063 / MR-1): leuA, 2-isopropylmalate synthase (Q8E9N2; by sequence model)
- Shewanella pealeana (strain ATCC 700345 / ANG-SQ1): leuA, 2-isopropylmalate synthase (A8H9A1; by sequence model)
- Shewanella piezotolerans (strain WP3 / JCM 13877): leuA, 2-isopropylmalate synthase (B8CM39; by sequence model)
- Shewanella putrefaciens (strain CN-32 / ATCC BAA-453): leuA, 2-isopropylmalate synthase (A4Y2M0; by sequence model)
- Shewanella sediminis (strain HAW-EB3): leuA, 2-isopropylmalate synthase (A8FQ83; by sequence model)
- Shewanella sp. (strain ANA-3): leuA, 2-isopropylmalate synthase (A0L1R0; by sequence model)
- Shewanella sp. (strain MR-4): leuA, 2-isopropylmalate synthase (Q0HE65; by sequence model)
- Shewanella sp. (strain MR-7): leuA, 2-isopropylmalate synthase (Q0HZT4; by sequence model)
- Shewanella sp. (strain W3-18-1): leuA, 2-isopropylmalate synthase (A1REY0; by sequence model)
- Shewanella woodyi (strain ATCC 51908 / MS32): leuA, 2-isopropylmalate synthase (B1KKZ4; by sequence model)
- Shigella boydii serotype 18 (strain CDC 3083-94 / BS512): leuA, 2-isopropylmalate synthase (B2U281; by sequence model)
- Shigella boydii serotype 4 (strain Sb227): leuA, 2-isopropylmalate synthase (Q326G1; by sequence model)
- Shigella dysenteriae serotype 1 (strain Sd197): leuA, 2-isopropylmalate synthase (Q32K20; by sequence model)
- Shigella flexneri: leuA, 2-isopropylmalate synthase (Q83SP0; by sequence model)
- Shigella flexneri serotype 5b (strain 8401): leuA, 2-isopropylmalate synthase (Q0T8C4; by sequence model)
- Shigella sonnei (strain Ss046): leuA, 2-isopropylmalate synthase (Q3Z5T6; by sequence model)
- Shouchella clausii (strain KSM-K16) (Alkalihalobacillus clausii): leuA, 2-isopropylmalate synthase (Q5WEN3; by sequence model)
- Sodalis glossinidius (strain morsitans): leuA, 2-isopropylmalate synthase (Q2NVW3; by sequence model)
- Solanum pennellii (Tomato) (Lycopersicon pennellii): IPMSA, 2-isopropylmalate synthase A (O04973; by similarity); IPMSB, 2-isopropylmalate synthase B (O04974; by similarity)
- Solidesulfovibrio magneticus (strain ATCC 700980 / DSM 13731 / RS-1) (Desulfovibrio magneticus): leuA, 2-isopropylmalate synthase (C4XPA8; by sequence model)
- Staphylococcus aureus (strain COL): leuA, 2-isopropylmalate synthase (Q5HEE4; by sequence model)
- Staphylococcus aureus (strain JH1): leuA, 2-isopropylmalate synthase (A6U3E2; by sequence model)
- Staphylococcus aureus (strain JH9): leuA, 2-isopropylmalate synthase (A5IUK3; by sequence model)
- Staphylococcus aureus (strain MRSA252): leuA, 2-isopropylmalate synthase (Q6GF16; by sequence model)
- Staphylococcus aureus (strain MSSA476): leuA, 2-isopropylmalate synthase (Q6G7Q1; by sequence model)
- Staphylococcus aureus (strain MW2): leuA, 2-isopropylmalate synthase (P58899; by sequence model)
- Staphylococcus aureus (strain Mu3 / ATCC 700698): leuA, 2-isopropylmalate synthase (A7X4N1; by sequence model)
- Staphylococcus aureus (strain Mu50 / ATCC 700699): leuA, 2-isopropylmalate synthase (P63476; by sequence model)
- Staphylococcus aureus (strain N315): leuA, 2-isopropylmalate synthase (P63477; by sequence model)
- Staphylococcus aureus (strain NCTC 8325 / PS 47): leuA, 2-isopropylmalate synthase (Q2FWK3; by sequence model)
- Staphylococcus aureus (strain Newman): leuA, 2-isopropylmalate synthase (A6QIQ3; by sequence model)
- Staphylococcus aureus (strain USA300 / TCH1516): leuA, 2-isopropylmalate synthase (A8Z4W0; by sequence model)
- Staphylococcus aureus (strain USA300): leuA, 2-isopropylmalate synthase (Q2FF67; by sequence model)
- Staphylococcus aureus (strain bovine RF122 / ET3-1): leuA, 2-isopropylmalate synthase (Q2YUF2; by sequence model)
- Staphylococcus carnosus (strain TM300): leuA, 2-isopropylmalate synthase (B9DMJ6; by sequence model)
- Staphylococcus epidermidis (strain ATCC 12228 / FDA PCI 1200): leuA, 2-isopropylmalate synthase (Q8CNL3; by sequence model)
- Staphylococcus epidermidis (strain ATCC 35984 / DSM 28319 / BCRC 17069 / CCUG 31568 / BM 3577 / RP62A): leuA, 2-isopropylmalate synthase (Q5HMF9; by sequence model)
- Staphylococcus haemolyticus (strain JCSC1435): leuA, 2-isopropylmalate synthase (Q4L7U0; by sequence model)
- Staphylococcus saprophyticus subsp. saprophyticus (strain ATCC 15305 / DSM 20229 / NCIMB 8711 / NCTC 7292 / S-41): leuA, 2-isopropylmalate synthase (Q49Z12; by sequence model)
- Stenotrophomonas maltophilia (strain K279a): leuA, 2-isopropylmalate synthase (B2FT78; by sequence model)
- Stenotrophomonas maltophilia (strain R551-3): leuA, 2-isopropylmalate synthase (B4SI67; by sequence model)
- Streptococcus gallolyticus (strain UCN34): leuA, 2-isopropylmalate synthase (D3HCJ2; by sequence model)
- Streptomyces avermitilis (strain ATCC 31267 / DSM 46492 / JCM 5070 / NBRC 14893 / NCIMB 12804 / NRRL 8165 / MA-4680): leuA, 2-isopropylmalate synthase (Q82BV3; by sequence model)
- Streptomyces coelicolor (strain ATCC BAA-471 / A3(2) / M145): leuA, 2-isopropylmalate synthase (O31046; by sequence model)
- Streptosporangium roseum (strain ATCC 12428 / DSM 43021 / JCM 3005 / KCTC 9067 / NCIMB 10171 / NRRL 2505 / NI 9100): leuA, 2-isopropylmalate synthase (D2ATJ4; by sequence model)
- Stutzerimonas stutzeri (strain A1501) (Pseudomonas stutzeri): leuA, 2-isopropylmalate synthase (A4VNV6; by sequence model)
- Sulfurisphaera tokodaii (strain DSM 16993 / JCM 10545 / NBRC 100140 / 7) (Sulfolobus tokodaii): leuA, 2-isopropylmalate synthase (Q974X3; physiological direction left-to-right; by similarity)
- Synechococcus sp. (strain CC9311): leuA, 2-isopropylmalate synthase (Q0IBI3; by sequence model)
- Synechococcus sp. (strain CC9605): leuA, 2-isopropylmalate synthase (Q3AIA2; by sequence model)
- Synechococcus sp. (strain CC9902): leuA, 2-isopropylmalate synthase (Q3AYY2; by sequence model)
- Synechococcus sp. (strain RCC307): leuA, 2-isopropylmalate synthase (A5GRZ0; by sequence model)
- Synechococcus sp. (strain WH7803): leuA, 2-isopropylmalate synthase (A5GM47; by sequence model)
- Synechocystis sp. (strain ATCC 27184 / PCC 6803 / Kazusa): leuA, 2-isopropylmalate synthase (P48576; by sequence model)
- Syntrophus aciditrophicus (strain SB): leuA, 2-isopropylmalate synthase (Q2LWJ3; by sequence model)
- Thermobifida fusca (strain YX): leuA, 2-isopropylmalate synthase (Q47RM9; by sequence model)
- Thermosynechococcus vestitus (strain NIES-2133 / IAM M-273 / BP-1): leuA, 2-isopropylmalate synthase (Q8DJ32; by sequence model)
- Thermotoga maritima (strain ATCC 43589 / DSM 3109 / JCM 10099 / NBRC 100826 / MSB8): leuA, 2-isopropylmalate synthase (Q9WZ23; by sequence model)
- Thermotoga neapolitana (strain ATCC 49049 / DSM 4359 / NBRC 107923 / NS-E): leuA, 2-isopropylmalate synthase (B9KB95; by sequence model)
- Thermotoga petrophila (strain ATCC BAA-488 / DSM 13995 / JCM 10881 / RKU-1): leuA, 2-isopropylmalate synthase (A5IJM2; by sequence model)
- Thermotoga sp. (strain RQ2): leuA, 2-isopropylmalate synthase (B1L8U2; by sequence model)
- Thermus thermophilus: leuA, 2-isopropylmalate synthase (Q56216; by similarity)
- Thiobacillus denitrificans (strain ATCC 25259 / T1): leuA, 2-isopropylmalate synthase (Q3SHE7; by sequence model)
- Tolumonas auensis (strain DSM 9187 / NBRC 110442 / TA 4): leuA, 2-isopropylmalate synthase (C4LAV7; by sequence model)
- Trichodesmium erythraeum (strain IMS101): leuA, 2-isopropylmalate synthase (Q112U2; by sequence model)
- Trichormus variabilis (strain ATCC 29413 / PCC 7937) (Anabaena variabilis): leuA, 2-isopropylmalate synthase (Q3MBA3; by sequence model)
- Variovorax paradoxus (strain S110): leuA, 2-isopropylmalate synthase (C5CYP2; by sequence model)
- Verminephrobacter eiseniae (strain EF01-2): leuA, 2-isopropylmalate synthase (A1WNY5; by sequence model)
- Vesicomyosocius okutanii subsp. Calyptogena okutanii (strain HA): leuA, 2-isopropylmalate synthase (A5CWZ3; by sequence model)
- Vibrio atlanticus (strain LGP32) (Vibrio splendidus (strain Mel32)): leuA, 2-isopropylmalate synthase (B7VIF2; by sequence model)
- Vibrio cholerae serotype O1 (strain ATCC 39315 / El Tor Inaba N16961): leuA, 2-isopropylmalate synthase (Q9KP83; by sequence model)
- Vibrio cholerae serotype O1 (strain M66-2): leuA, 2-isopropylmalate synthase (C3LR32; by sequence model)
- Vibrio parahaemolyticus serotype O3:K6 (strain RIMD 2210633): leuA, 2-isopropylmalate synthase (Q87SS7; by sequence model)
- Vibrio vulnificus (strain CMCP6): leuA, 2-isopropylmalate synthase (Q8DEE1; by sequence model)
- Vibrio vulnificus (strain YJ016): leuA, 2-isopropylmalate synthase (Q7MP77; by sequence model)
- Wolinella succinogenes (strain ATCC 29543 / DSM 1740 / CCUG 13145 / JCM 31913 / LMG 7466 / NCTC 11488 / FDC 602W) (Vibrio succinogenes): leuA, 2-isopropylmalate synthase (Q7M9W4; by sequence model)
- Xanthomonas campestris pv. campestris (strain 8004): leuA, 2-isopropylmalate synthase (Q4UYG1; by sequence model)
- Xanthomonas campestris pv. campestris (strain ATCC 33913 / DSM 3586 / NCPPB 528 / LMG 568 / P 25): leuA, 2-isopropylmalate synthase (P58901; by sequence model)
- Xanthomonas campestris pv. campestris (strain B100): leuA, 2-isopropylmalate synthase (B0RP28; by sequence model)
- Xanthomonas citri pv. citri (strain 306): leuA, 2-isopropylmalate synthase (P58900; by sequence model)
- Xanthomonas euvesicatoria pv. vesicatoria (strain 85-10) (Xanthomonas campestris pv. vesicatoria): leuA, 2-isopropylmalate synthase (Q3BPJ9; by sequence model)
- Xanthomonas oryzae pv. oryzae (strain KACC10331 / KXO85): leuA, 2-isopropylmalate synthase (Q5H4C6; by sequence model)
- Xanthomonas oryzae pv. oryzae (strain MAFF 311018): leuA, 2-isopropylmalate synthase (Q2P761; by sequence model)
- Xanthomonas oryzae pv. oryzae (strain PXO99A): leuA, 2-isopropylmalate synthase (B2SNG9; by sequence model)
- Xylella fastidiosa (strain 9a5c): leuA, 2-isopropylmalate synthase (Q9PCG3; by sequence model)
- Xylella fastidiosa (strain M23): leuA, 2-isopropylmalate synthase (B2I596; by sequence model)
- Xylella fastidiosa (strain Temecula1 / ATCC 700964): leuA, 2-isopropylmalate synthase (Q87CL8; by sequence model)
- Yersinia enterocolitica serotype O:8 / biotype 1B (strain NCTC 13174 / 8081): leuA, 2-isopropylmalate synthase (A1JJH7; by sequence model)
- Yersinia pestis: leuA, 2-isopropylmalate synthase (Q8ZIG8; by sequence model)
- Yersinia pestis (strain Pestoides F): leuA, 2-isopropylmalate synthase (A4TQA2; by sequence model)
- Yersinia pestis bv. Antiqua (strain Angola): leuA, 2-isopropylmalate synthase (A9R142; by sequence model)
- Yersinia pestis bv. Antiqua (strain Antiqua): leuA, 2-isopropylmalate synthase (Q1C1Z6; by sequence model)
- Yersinia pestis bv. Antiqua (strain Nepal516): leuA, 2-isopropylmalate synthase (Q1CMP5; by sequence model)
- Yersinia pseudotuberculosis serotype I (strain IP32953): leuA, 2-isopropylmalate synthase (Q66EM1; by sequence model)
- Yersinia pseudotuberculosis serotype IB (strain PB1/+): leuA, 2-isopropylmalate synthase (B2K4C9; by sequence model)
- Yersinia pseudotuberculosis serotype O:1b (strain IP 31758): leuA, 2-isopropylmalate synthase (A7FM84; by sequence model)
- Yersinia pseudotuberculosis serotype O:3 (strain YPIII): leuA, 2-isopropylmalate synthase (B1JK98; by sequence model)

Literature: PMID:15292141, PMID:4270046, PMID:4976555
